L-fucose degradation in Vibrio vulnificus (strain YJ016)

Class: Carbohydrate degradation

Sub-pathway: L-lactaldehyde and glycerone phosphate from L-fucose
Step 1 of 3: L-fucose isomerase, gene fucI (VV2179), UniProt Q7MJI2, EC 5.3.1.25
  L-fucose = L-fuculose [RHEA:17233]
  Cofactors: Mn(2+)
  Location: Cytoplasm
  Function: Converts the aldose L-fucose into the corresponding ketose L-fuculose.
  Evidence for the pathway: by sequence model
